Cefaclor
Homo sapiens, Comparative Toxicogenomics Database, MeSH D002433

Cefaclor results in decreased activity of protein:
- ABCB11 (PMID 24014644)

Cefaclor results in increased expression of mRNA:
- CYP3A4 (PMID 18505790)

Cefaclor results in increased expression of protein:
- CYP3A4 (PMID 18505790)

Interactions in context:
- Cefaclor inhibits the reaction [ABCB11 protein results in increased transport of Taurocholic Acid] (PMID 24014644)
- Cefaclor inhibits the reaction [SLC22A6 protein results in increased uptake of p-Aminohippuric Acid] (PMID 16098483)
- Cefaclor inhibits the reaction [SLC22A8 protein results in increased uptake of estrone sulfate] (PMID 16098483)
- SLC22A8 protein results in increased uptake of Cefaclor (PMID 16098483)

Effects on cell and tissue processes:
- [sodium arsenite affects heterocycle metabolic process] which results in increased abundance of Cefaclor, in Hep G2 Cells (PMID 38734222)
